MNXR162436: S adenosylmethioninetRNA ribosyltransferase isomerase trnatyr

Reaction: TRNA Tyr preQ1 modified (MNXM1094317) + S-adenosyl-L-methionine (MNXM1363767) = Trnatyr epoxyqueuosine34 (MNXM1094319) + adenine (MNXM168) + L-methionine (MNXM738804)
Not balanced or not checked.

The same reaction in each source database:
- BiGG QUEA2 (S adenosylmethioninetRNA ribosyltransferase isomerase trnatyr): Adenine + 2 H+ + L-Methionine + Trnatyr epoxyqueuosine34 = S-Adenosyl-L-methionine + TRNA Tyr  preQ1 modified
